Organism: Nitratidesulfovibrio vulgaris (strain ATCC 29579 / DSM 644 / CCUG 34227 / NCIMB 8303 / VKM B-1760 / Hildenborough) (Desulfovibrio vulgaris)

Sub-pathway: (S)-tetrahydrodipicolinate from L-aspartate
Step 3 of 4: 4-hydroxy-tetrahydrodipicolinate synthase, gene dapA (DVU_1868), UniProt Q72AX2, EC 4.3.3.7
  L-aspartate 4-semialdehyde + pyruvate = (2S,4S)-4-hydroxy-2,3,4,5-tetrahydrodipicolinate + H2O + H(+) [RHEA:34171]
  Location: Cytoplasm
  Evidence for the pathway: by sequence model
Step 4 of 4: 4-hydroxy-tetrahydrodipicolinate reductase, gene dapB (DVU_1609), UniProt Q72BM6, EC 1.17.1.8
  (S)-2,3,4,5-tetrahydrodipicolinate + NAD(+) + H2O = (2S,4S)-4-hydroxy-2,3,4,5-tetrahydrodipicolinate + NADH + H(+) [RHEA:35323]
  (S)-2,3,4,5-tetrahydrodipicolinate + NADP(+) + H2O = (2S,4S)-4-hydroxy-2,3,4,5-tetrahydrodipicolinate + NADPH + H(+) [RHEA:35331]
  Location: Cytoplasm
  Function: Catalyzes the conversion of 4-hydroxy-tetrahydrodipicolinate (HTPA) to tetrahydrodipicolinate.
  Evidence for the pathway: by sequence model

Sub-pathway: LL-2,6-diaminopimelate from (S)-tetrahydrodipicolinate (aminotransferase route)
Step 1 of 1: LL-diaminopimelate aminotransferase, gene dapL (DVU_1655), UniProt Q72BI1, EC 2.6.1.83
  (2S,6S)-2,6-diaminopimelate + 2-oxoglutarate = (S)-2,3,4,5-tetrahydrodipicolinate + L-glutamate + H2O + H(+) [RHEA:23988]
  Cofactors: pyridoxal 5'-phosphate
  Function: Involved in the synthesis of meso-diaminopimelate (m-DAP or DL-DAP), required for both lysine and peptidoglycan biosynthesis. Catalyzes the direct conversion of tetrahydrodipicolinate to LL-diaminopimelate.
  Evidence for the pathway: by sequence model

Pathway: L-lysine biosynthesis via DAP pathway (amino-acid biosynthesis) in Nitratidesulfovibrio vulgaris (strain ATCC 29579 / DSM 644 / CCUG 34227 / NCIMB 8303 / VKM B-1760 / Hildenborough) (Desulfovibrio vulgaris).
